NAD-dependent protein deacetylase sirtuin-3, mitochondrial (gene SIRT3, UniProt Q9NTG7, HMDBP08881, locus 11p15.5); also called SIR2-like protein 3, hSIRT3, Regulatory protein SIR2 homolog 3

Organism: Homo sapiens
EC: 2.3.1.286, 2.3.1.-
Location: Mitochondrion matrix
General function: Involved in zinc ion binding
Specific function: NAD-dependent protein deacetylase. Activates mitochondrial target proteins, including ACSS1, IDH2 and GDH by deacetylating key lysine residues. Contributes to the regulation of the cellular energy metabolism. Important for regulating tissue-specific ATP levels.
Domains: SIR2 (PF02146)

Reactions
NAD+an acetylprotein = Niacinamide + O-acetyl-ADP-ribose + a protein (experimental data)

Associated metabolites
NAD; Niacinamide; O-acetyl-ADP-ribose

Gene Ontology
Biological process: aerobic respiration; protein ADP-ribosylation; peptidyl-lysine deacetylation
Cellular component: membrane; mitochondrion; mitochondrial matrix
Function: catalytic activity; hydrolase activity; nucleotide binding; ion binding; hydrolase activity, acting on carbon-nitrogen (but not peptide) bonds; hydrolase activity, acting on carbon-nitrogen (but not peptide) bonds, in linear amides; nad binding; binding; transition metal ion binding; zinc ion binding; nad or nadh binding; metal ion binding; cation binding
Molecular function: NAD+ binding; NAD+ ADP-ribosyltransferase activity; hydrolase activity, acting on carbon-nitrogen (but not peptide) bonds, in linear amides; metal ion binding; zinc ion binding
Process: metabolic process; cellular process; biological regulation; regulation of biological process; regulation of metabolic process; regulation of macromolecule metabolic process; regulation of gene expression; regulation of transcription; macromolecule metabolic process; macromolecule modification; protein modification process; post-translational protein modification; protein amino acid deacetylation; gene silencing; chromatin silencing

References
PMID 15489334, PMID 16788062, PMID 19535340, PMID 17974005, PMID 16079181, PMID 10381378, PMID 12186850, PMID 12374852, PMID 18215119, PMID 18680753, PMID 18794531